# NFE2 (nuclear factor, erythroid 2)

Organism: Homo sapiens
Source: PhosphoSitePlus regulatory sites

Modified sites with a known effect (8):
- K108 ubiquitylation: NMAIPVSkPLSLSGL | function: protein degradation; ubiquitination | process: transcription, inhibited | PMID 19966288
- K137 ubiquitylation: GLPAGPPkPQEDPES | function: protein degradation; ubiquitination | process: transcription, inhibited | PMID 19966288
- S157 phosphorylation: LNYSDAEsLELEGTE | function: protein degradation; ubiquitination | process: transcription, inhibited | PMID 19966288
- K215 ubiquitylation: SSGPVRAkPTARGEA | function: protein degradation; ubiquitination | process: transcription, inhibited | PMID 19966288
- K234 ubiquitylation: ERRALAMkIPFPTDK | function: protein degradation; ubiquitination | process: transcription, inhibited | PMID 19966288
- K241 ubiquitylation: KIPFPTDkIVNLPVD | domain bZIP_Maf | function: protein degradation; ubiquitination | process: transcription, inhibited | PMID 19966288
- K368 sumoylation: FLVPRGTkMEATD__ | function: molecular association, regulation | process: transcription, induced | other binding: DNA (induced) | PMID 16287851
- K368 ubiquitylation: FLVPRGTkMEATD__ | function: protein degradation; ubiquitination | process: transcription, inhibited | PMID 19966288

Protein type: Cytoskeletal; DNA-binding; Transcription factor
UniProt: Q16621
